# ERCC1
Type: protein
Organism: Homo sapiens
Identifier: P07992
Protein name: DNA excision repair protein ERCC-1

Targets:
- ERCC1 up-regulates Nucleotide-excision_repair (phenotype) (indirect). PMID 24086043
- ERCC1 is a component of ERCC4/ERCC1 (complex). PMID 16338413